Relations of Homo sapiens retinol in Recon X, through Pathway Commons
The pairs below are inferred automatically from reactions and complexes. Any citations are for those, not for the pair itself.

retinol is produced from 11-cis-retinol [PMID 1503811]; all-trans-retinol [PMID 1503811, 11606944]; anhydroretinol [PMID 9581846]; retinal [PMID 1503811, 10329026, 12226107, 12372410, 12407145, 12534290 and 2 more].
retinol is used to produce 11-cis-retinol [PMID 1503811]; all-trans-retinol [PMID 1503811, 11606944]; anhydroretinol [PMID 9581846]; coenzyme A(4-) [PMID 1503811]; lysophosphatidylcholine [PMID 1503811, 14596594, 15474300]; retinal [PMID 1503811, 10329026, 12226107, 12372410, 12407145, 12534290 and 2 more].
retinol reacts with 1,2-diacyl-sn-glycero-3-phosphocholine(1+) [PMID 1503811, 14596594, 15474300].